Organism: Ralstonia nicotianae (strain ATCC BAA-1114 / GMI1000) (Ralstonia solanacearum)

Member: D-alanine--D-alanine ligase, gene ddl (RSc2842), UniProt Q8XVI9, EC 6.3.2.4
  2 D-alanine + ATP = D-alanyl-D-alanine + ADP + phosphate + H(+) [RHEA:11224]
  Cofactors: Mg(2+), Mn(2+)
  Location: Cytoplasm
  Evidence for the pathway: by sequence model
Member: Phospho-N-acetylmuramoyl-pentapeptide-transferase, gene mraY (RSc2847), UniProt Q8XVI4, EC 2.7.8.13
  UDP-N-acetyl-alpha-D-muramoyl-L-alanyl-gamma-D-glutamyl-meso-2,6-diaminopimeloyl-D-alanyl-D-alanine + di-trans,octa-cis-undecaprenyl phosphate = di-trans,octa-cis-undecaprenyl diphospho-N-acetyl-alpha-D-muramoyl-L-alanyl-D-glutamyl-meso-2,6-diaminopimeloyl-D-alanyl-D-alanine + UMP [RHEA:28386]
  Cofactors: Mg(2+)
  Location: Cell inner membrane; Multi-pass membrane protein
  Function: Catalyzes the initial step of the lipid cycle reactions in the biosynthesis of the cell wall peptidoglycan: transfers peptidoglycan precursor phospho-MurNAc-pentapeptide from UDP-MurNAc-pentapeptide onto the lipid carrier undecaprenyl phosphate, yielding undecaprenyl-pyrophosphoryl-MurNAc-pentapeptide, known as lipid I.
  Evidence for the pathway: by sequence model
Member: Biosynthetic peptidoglycan transglycosylase, gene mtgA (RSc2776), UniProt Q8XVQ4, EC 2.4.99.28
  [GlcNAc-(1->4)-Mur2Ac(oyl-L-Ala-gamma-D-Glu-L-Lys-D-Ala-D-Ala)](n)-di-trans,octa-cis-undecaprenyl diphosphate + beta-D-GlcNAc-(1->4)-Mur2Ac(oyl-L-Ala-gamma-D-Glu-L-Lys-D-Ala-D-Ala)-di-trans,octa-cis-undecaprenyl diphosphate = [GlcNAc-(1->4)-Mur2Ac(oyl-L-Ala-gamma-D-Glu-L-Lys-D-Ala-D-Ala)](n+1)-di-trans,octa-cis-undecaprenyl diphosphate + di-trans,octa-cis-undecaprenyl diphosphate + H(+) [RHEA:23708]
  Location: Cell inner membrane; Single-pass membrane protein
  Function: Peptidoglycan polymerase that catalyzes glycan chain elongation from lipid-linked precursors.
  Evidence for the pathway: by sequence model
Member: UDP-N-acetylglucosamine 1-carboxyvinyltransferase, gene murA (RSc2953), UniProt Q8XV78, EC 2.5.1.7
  phosphoenolpyruvate + UDP-N-acetyl-alpha-D-glucosamine = UDP-N-acetyl-3-O-(1-carboxyvinyl)-alpha-D-glucosamine + phosphate [RHEA:18681]
  Location: Cytoplasm
  Evidence for the pathway: by sequence model
Member: UDP-N-acetylenolpyruvoylglucosamine reductase, gene murB (RSc2550), UniProt Q8XWC4, EC 1.3.1.98
  UDP-N-acetyl-alpha-D-muramate + NADP(+) = UDP-N-acetyl-3-O-(1-carboxyvinyl)-alpha-D-glucosamine + NADPH + H(+) [RHEA:12248]
  Cofactors: FAD
  Location: Cytoplasm
  Evidence for the pathway: by sequence model
Member: UDP-N-acetylmuramate--L-alanine ligase, gene murC (RSc2843), UniProt Q8XVI8, EC 6.3.2.8
  UDP-N-acetyl-alpha-D-muramate + L-alanine + ATP = UDP-N-acetyl-alpha-D-muramoyl-L-alanine + ADP + phosphate + H(+) [RHEA:23372]
  Location: Cytoplasm
  Evidence for the pathway: by sequence model
Member: UDP-N-acetylmuramoylalanine--D-glutamate ligase, gene murD (RSc2846), UniProt Q8XVI5, EC 6.3.2.9
  UDP-N-acetyl-alpha-D-muramoyl-L-alanine + D-glutamate + ATP = UDP-N-acetyl-alpha-D-muramoyl-L-alanyl-D-glutamate + ADP + phosphate + H(+) [RHEA:16429]
  Location: Cytoplasm
  Function: Cell wall formation. Catalyzes the addition of glutamate to the nucleotide precursor UDP-N-acetylmuramoyl-L-alanine (UMA).
  Evidence for the pathway: by sequence model
Member: UDP-N-acetylmuramoyl-L-alanyl-D-glutamate--2,6-diaminopimelate ligase, gene murE (RSc2849), UniProt Q8XVI2, EC 6.3.2.13
  UDP-N-acetyl-alpha-D-muramoyl-L-alanyl-D-glutamate + meso-2,6-diaminopimelate + ATP = UDP-N-acetyl-alpha-D-muramoyl-L-alanyl-gamma-D-glutamyl-meso-2,6-diaminopimelate + ADP + phosphate + H(+) [RHEA:23676]
  Cofactors: Mg(2+)
  Location: Cytoplasm
  Evidence for the pathway: by sequence model
Member: UDP-N-acetylglucosamine--N-acetylmuramyl-(pentapeptide) pyrophosphoryl-undecaprenol N-acetylglucosamine transferase, gene murG (RSc2844), UniProt Q8XVI7, EC 2.4.1.227
  di-trans,octa-cis-undecaprenyl diphospho-N-acetyl-alpha-D-muramoyl-L-alanyl-D-glutamyl-meso-2,6-diaminopimeloyl-D-alanyl-D-alanine + UDP-N-acetyl-alpha-D-glucosamine = di-trans,octa-cis-undecaprenyl diphospho-[N-acetyl-alpha-D-glucosaminyl-(1->4)]-N-acetyl-alpha-D-muramoyl-L-alanyl-D-glutamyl-meso-2,6-diaminopimeloyl-D-alanyl-D-alanine + UDP + H(+) [RHEA:31227]
  Location: Cell inner membrane; Peripheral membrane protein; Cytoplasmic side
  Function: Cell wall formation. Catalyzes the transfer of a GlcNAc subunit on undecaprenyl-pyrophosphoryl-MurNAc-pentapeptide (lipid intermediate I) to form undecaprenyl-pyrophosphoryl-MurNAc-(pentapeptide)GlcNAc (lipid intermediate II).
  Evidence for the pathway: by sequence model
Member: Glutamate racemase, gene murI (RSc1956), UniProt Q8XY07, EC 5.1.1.3
  L-glutamate = D-glutamate [RHEA:12813]
  Function: Provides the (R)-glutamate required for cell wall biosynthesis.
  Evidence for the pathway: by sequence model

Pathway: peptidoglycan biosynthesis (cell wall biogenesis) in Ralstonia nicotianae (strain ATCC BAA-1114 / GMI1000) (Ralstonia solanacearum).
